# RhaR regulon

Organism: Beutenbergia cavernae DSM 12333
Source: RegPrecise 3
Regulator type: Transcription factor
Regulation mode: repressor
Size: 3 genes in 1 operons
Method: comparative genomics reconstruction; positions are relative to the first gene's start codon

Regulated operons:
- rhaI-rhaEW-rhaB. Site: GCTATGAATCGATTCAACCT at -63 (score 5.3). Genes: rhaI (Bcav_3624): Predicted L-rhamnose isomerase RhaI (EC 5.3.1.14); rhaEW (Bcav_3625): Predicted rhamnulose-1-phosphate aldolase (EC 4.1.2.19) / Predicted lactaldehyde dehydrogenase (EC 1.2.1.22); rhaB (Bcav_3626): Rhamnulokinase (EC 2.7.1.5).

Biological process: Rhamnose utilization
Effector: Rhamnose
Regulator family: LacI
Regulator locus tag: Bcav_3608
Regulog: RhaR - Micrococcineae
